Candidate Homo sapiens genes, from OCR of the figure and alias matching: SERPINA4, AKT2, TGFB3, NFKB1, AKT3, SIRT1, NOS3, CDH5, TGFB1, AKT1, TGFB2

Caption: Signaling mechanism by which kallistatin inhibits EndMT by preventing the TGF-β-induced miR-21-Akt-NF-κB pathway and oxidative stress and stimulating eNOS/SIRT1 expression in endothelial cells.
Paper: Role of Kallistatin Treatment in Aging and Cancer by Modulating miR-34a and miR-21 Expression. Julie Chao, et al. Oxid Med Cell Longev. 2017;2017:5025610. PMC5506461, Figure 2
Pathway figure: Signaling mechanism by which kallistatin inhibits EndMT by preventing the TGF-Beta-induced miR-21-Akt-NFKB pathway and oxidative stress and stimulating eNOS/SIRT1 expression in endothelial cells
